Possible Homo sapiens genes, matched automatically to the figure's text: IGF1, PIK3CA, PIK3CB, PIK3CD, PIK3CG, PIK3R3, PIK3R4, PIK3R5, PIK3R6, PIK3R1, PIK3R2, AKT1, AKT2, AKT3, ZHX2, ARAF, BRAF, RAF1, KRAS, HRAS, NRAS, EPHB2, MAPK1, MAPK3, MAP2K7, MAP2K1, MAP2K2, IGF1R

Caption: Mechanism of Hearing Impairment Induced by Teprotumumab. IGF-1 binds to IGF-1R on cochlear hair cells and supporting cells, activating intracellular signaling pathways such as PI3K/Akt and Ras/Raf/MEK/ERK, which are crucial for cell survival, proliferation, and functional maintenance. Teprotumumab binds to IGF-1R, blocking IGF-1 from activating these pathways, leading to impaired cell survival and proliferation, and ultimately resulting in hearing impairment
Paper: Teprotumumab in the management of thyroid eye disease mechanistic insights and adverse reactions: a comprehensive review. Zhibin Xu, et al. Front Endocrinol (Lausanne). 2025;16(NA). PMC12148721, F2
Pathway figure: Hearing Impairment Induced by Teprotumumab
